SynGO synapse annotation of Apoa4
GO-CAM causal activity model. Organism: Rattus norvegicus.
Rationale: Table S1 contains 452 proteins identified in PSD (detergent-resistant synaptic junctional proteins) preparations of rat and mouse brains. For proteins coming from datasets derived from PSD (detergent-resistant synaptic junctions) preparations without defined selection / enrichment of the pre- or postsynaptic compartment we cannot assign these proteins to excitatory and/or inhibitory nor to the presynapse or / and postsynapse without further information. 17/11/2017 Pim - Listed as "apolipoprotein A-IV [Mus musculus]" in Table S1. Experimental description: Rodents: "Rats or mice were euthanized by CO2 in compliance with New York University Medical Center's Institutional Animal Care and Use Committee,...", p. 858

Annotated activities:
1. activity of Apoa4 [cell fractionation, immunodetection assay, mass spectrometry: PMID 15169875]
   occurs in: synapse (part of brain) [PMID 15169875]

Gene products: Apoa4